Relations of Homo sapiens MCU in Comparative Toxicogenomics Database, through Pathway Commons
Gene-to-gene relations here were derived automatically, often by joining two papers through a shared chemical. They need not mean that one gene acts on the other.

MCU changes the state of CASP3 [PMID 34717963]; CASP9 [PMID 34717963]; PARP1 [PMID 34717963].
MCU controls expression of BAX [PMID 34717963]; BCL2 [PMID 34717963]; MCL1 [PMID 34717963].
MCU has its expression controlled by FGF2 [PMID 37664457].
MCU is affected by (-)-epigallocatechin 3-gallate [PMID 22079256]; Aflatoxin B2 alpha [PMID 30157460]; Arsenic [PMID 25304211]; acrolein [PMID 32699268]; acrylamide [PMID 32763439]; aflatoxin B1 [PMID 30157460]; all-trans-retinoic acid [PMID 33167477]; alpha-pinene [PMID 32699268]; atrazine [PMID 22378314]; benzo[a]pyrene [PMID 27901495]; benzo[e]pyrene [PMID 30157460]; bisphenol A [PMID 31601247]; cadmium atom [PMID 35301059]; copper(II) sulfate [PMID 19549813]; cyclosporin A [PMID 25562108, 27989131]; cylindrospermopsin [PMID 24921660]; homocysteine [PMID 33751715]; ivermectin [PMID 32959892]; lead(0) [PMID 24881885]; methapyrilene [PMID 30157460]; ozone [PMID 32699268]; paracetamol [PMID 21420995, 33387578]; perfluorooctanoic acid [PMID 26879310]; potassium chromate [PMID 22079256]; silicon dioxide [PMID 25895662].
MCU is affected by volatile organic compound [PMID 32699268].